Possible Homo sapiens genes, matched automatically to the figure's text: CXCL12, CXCR4, PIK3CB, GAD1, PIK3R6, CUZD1, PRKCB, PIK3CA, PTK2B, PIK3R4, PIK3R3, MAPK1, PIK3CG, PIK3R5, PIK3CD, MAPK3

Caption: CXCL12 chemokine signaling. CXCL12 acts through its receptors CXCR4 and CXCR7. CXCR4 stimulation leads to the activation of numerous signaling pathways depending on the cell types while CXCR7 has mainly been shown to be involved in scavenging CXCL12, although it can activate a MAP kinase pathway through β-arrestin in several systems.
Paper: CXCL12 chemokine and its receptors as major players in the interactions between immune and nervous systems. Alice Guyon. Front Cell Neurosci. 2014;8:65. PMC3944789, F1
Pathway figure: CXCL12 chemokine signaling
